Exopolysaccharide biosynthesis in Erwinia amylovora (Fire blight bacteria)

Class: Glycan metabolism

Member: Putative tyrosine-protein kinase AmsA, gene amsA, UniProt Q46631, EC 2.7.10.-
  L-tyrosyl-[protein] + ATP = O-phospho-L-tyrosyl-[protein] + ADP + H(+) [RHEA:10596]
  Location: Cell inner membrane; Multi-pass membrane protein
  Function: Involved in the biosynthesis of amylovoran which functions as a virulence factor.
Member: Amylovoran biosynthesis glycosyltransferase AmsB, gene amsB, UniProt Q46632, EC 2.4.-.-
  Function: Involved in the biosynthesis of amylovoran, which functions as a virulence factor. May function as a glycosyl transferase which transfers galactose from UDP-galactose to a lipid-linked amylovoran-subunit precursor.
Member: Amylovoran biosynthesis protein AmsC, gene amsC, UniProt Q46633
  Location: Cell membrane; Multi-pass membrane protein
  Function: Involved in the biosynthesis of amylovoran which functions as a virulence factor.
Member: Amylovoran biosynthesis glycosyltransferase AmsD, gene amsD, UniProt Q46634, EC 2.4.-.-
  Function: Involved in the biosynthesis of amylovoran which functions as a virulence factor. May be involved in the formation of galactose alpha-1,6 linkages in amylovoran.
Member: Amylovoran biosynthesis glycosyltransferase AmsE, gene amsE, UniProt Q46635, EC 2.4.-.-
  Function: Involved in the biosynthesis of amylovoran which functions as a virulence factor.
Member: Amylovoran biosynthesis protein AmsF, gene amsF, UniProt Q46636
  Location: Periplasm
  Function: Involved in the biosynthesis of amylovoran which functions as a virulence factor. May be involved in the polymerization or late modification of the repeating units.
Member: UDP-galactose-lipid carrier transferase, gene amsG, UniProt Q46628, EC 2.-.-.-
  Location: Cell membrane; Multi-pass membrane protein
  Function: Involved in the biosynthesis of amylovoran which functions as a virulence factor. May act as a sugar transferase and may be involved in the export of the repeating unit by flipping the lipid carrier to the periplasmic face of the inner membrane.
Member: Amylovoran biosynthesis protein AmsJ, gene amsJ, UniProt Q46637, EC 2.-.-.-
  Function: Involved in the biosynthesis of amylovoran which functions as a virulence factor.
Member: Amylovoran biosynthesis glycosyltransferase AmsK, gene amsK, UniProt Q46638, EC 2.4.-.-
  Function: Involved in the biosynthesis of amylovoran which functions as a virulence factor.
Member: Amylovoran biosynthesis protein AmsL, gene amsL, UniProt Q46639
  Location: Cell membrane; Multi-pass membrane protein
  Function: Involved in the biosynthesis of amylovoran which functions as a virulence factor.
